# hsa-miR-299-5p

Organism: Homo sapiens
Source: DIANA-TarBase

Experimentally supported targets (59):
- STX16 (syntaxin 16)
- BLTP2 (bridge-like lipid transfer protein family member 2)
- PDLIM5 (PDZ and LIM domain 5)
- ATP6V1A (ATPase H+ transporting V1 subunit A)
- MTPN (myotrophin)
- IFT80 (intraflagellar transport 80)
- NFIL3 (nuclear factor, interleukin 3 regulated)
- ZNF217 (zinc finger protein 217)
- CNKSR3 (CNKSR family member 3)
- TCTN1 (tectonic family member 1)
- TTBK2 (tau tubulin kinase 2)
- SOCS3 (suppressor of cytokine signaling 3)
- TPI1 (triosephosphate isomerase 1)
- CAVIN1 (caveolae associated protein 1)
- TMEM132D (transmembrane protein 132D)
- ARL6IP1 (ARL6 interacting reticulophagy regulator 1)
- SSRP1 (structure specific recognition protein 1)
- UQCC5 (ubiquinol-cytochrome c reductase complex assembly factor 5)
- CDC25B (cell division cycle 25B)
- FHL2 (four and a half LIM domains 2)
- CPXM2 (carboxypeptidase X, M14 family member 2)
- HDAC4 (histone deacetylase 4)
- TNFSF15 (TNF superfamily member 15)
- TPX2 (TPX2 microtubule nucleation factor)
- PRMT9 (protein arginine methyltransferase 9)
- PUM2 (pumilio RNA binding family member 2)
- FEM1B (fem-1 homolog B)
- CCNI (cyclin I)
- ZNF197 (zinc finger protein 197)
- HIPK1 (homeodomain interacting protein kinase 1)
- NSD1 (nuclear receptor binding SET domain protein 1)
- ERRFI1 (ERBB receptor feedback inhibitor 1)
- MAP3K8 (mitogen-activated protein kinase kinase kinase 8)
- NUP35 (nucleoporin 35)
- TMEM178B (transmembrane protein 178B)
- SIAH2 (siah E3 ubiquitin protein ligase 2)
- SOD2 (superoxide dismutase 2)
- LACTB (lactamase beta)
- HNRNPH3 (heterogeneous nuclear ribonucleoprotein H3)
- CALU (calumenin)
- ARHGAP29 (Rho GTPase activating protein 29)
- CREM (cAMP responsive element modulator)
- PRNP (prion protein (Kanno blood group))
- PPP1R12C (protein phosphatase 1 regulatory subunit 12C)
- CDKN1A (cyclin dependent kinase inhibitor 1A)
- MAN2A1 (mannosidase alpha class 2A member 1)
- EMP1 (epithelial membrane protein 1)
- SGK1 (serum/glucocorticoid regulated kinase 1)
- TTC39C (tetratricopeptide repeat domain 39C)
- TAF13 (TATA-box binding protein associated factor 13)
- MPHOSPH8 (M-phase phosphoprotein 8)
- SCARB2 (scavenger receptor class B member 2)
- DNAJC5 (DnaJ heat shock protein family (Hsp40) member C5)
- SCAMP5 (secretory carrier membrane protein 5)
- RB1CC1 (RB1 inducible coiled-coil 1)
- GPX4 (glutathione peroxidase 4)
- MED28 (mediator complex subunit 28)
- EXOC7 (exocyst complex component 7)
- APP (amyloid beta precursor protein)
